7,8-dihydroneopterin triphosphate biosynthesis in Pseudomonas aeruginosa (strain LESB58)

Class: Cofactor biosynthesis

Sub-pathway: 7,8-dihydroneopterin triphosphate from GTP
Step 1 of 1: GTP cyclohydrolase FolE2, gene folE2 (PLES_59351), UniProt B7V776, EC 3.5.4.16
  GTP + H2O = 7,8-dihydroneopterin 3'-triphosphate + formate + H(+) [RHEA:17473]
  Function: Converts GTP to 7,8-dihydroneopterin triphosphate.
  Evidence for the pathway: by sequence model
